MNXR180703: D-mannose aldose-ketose-isomerase

Reaction: beta-D-fructose (MNXM1364098) = D-mannose (MNXM1364107)
Mass and charge balanced.
Compounds:
- beta-D-fructose (MNXM1364098; chebi:28645), C6H12O6, charge 0, SMILES OC[C@H]1O[C@](O)(CO)[C@@H](O)[C@@H]1O
- D-mannose (MNXM1364107; chebi:4208), C6H12O6, charge 0, SMILES OC[C@H]1OC(O)[C@@H](O)[C@@H](O)[C@@H]1O

The same reaction in each source database:
- ModelSEED rxn34765 (D-mannose aldose-ketose-isomerase; R_MAKI): D-Mannose = beta-D-Fructose
